Pathway: 7-cyano-7-deazaguanine biosynthesis
Organism: Bacillus mycoides (strain KBAB4) (Bacillus weihenstephanensis)

Class: Purine metabolism

Member: 7-cyano-7-deazaguanine synthase, gene queC (BcerKBAB4_1256), UniProt A9VKR8, EC 6.3.4.20
  7-carboxy-7-carbaguanine + NH4(+) + 2 ATP => 7-cyano-7-carbaguanine + 2 AMP + 2 diphosphate + 2 H(+) [RHEA:27982]
  7-carboxy-7-carbaguanine + ATP + H(+) => 7-carboxyadenylyl-7-carbaguanine + diphosphate [RHEA:85175]
  7-carboxyadenylyl-7-carbaguanine + NH4(+) => 7-amido-7-carbaguanine + AMP + 2 H(+) [RHEA:85179]
  7-amido-7-carbaguanine + ATP => 7-iminomethyladenylyl-7-carbaguanine + diphosphate [RHEA:85183]
  7-iminomethyladenylyl-7-carbaguanine => 7-cyano-7-carbaguanine + AMP + H(+) [RHEA:85187]
  Cofactors: Zn(2+)
  Function: Catalyzes the ATP-dependent conversion of 7-carboxy-7-deazaguanine (CDG) to 7-cyano-7-deazaguanine (preQ(0)).
  Evidence for the pathway: by sequence model
